Curated chemical-gene interactions, Comparative Toxicogenomics Database
Organism: Rattus norvegicus

Interactions in context:
- the compound inhibits the reaction [SLC22A8 protein results in increased uptake of estrone sulfate] (PMID 10224140)

Compound: 5-methoxyindoleacetic acid (MeSH C001736)
